A KEGG ortholog group

Name of this ortholog: chlorosome envelope protein A
KEGG ortholog K08945
Symbol: csmA
